A KEGG ortholog group

Reactions catalysed:
* Mannitol + NAD+ <=> D-Fructose + NADH + H+ (R00868)

Pathways:
* Fructose and mannose metabolism (map00051)

This ortholog is mannitol 2-dehydrogenase.
KEGG ortholog K27924
Symbol: mscM
EC: 1.1.1.67
